Curated chemical-gene interactions, Comparative Toxicogenomics Database
Organism: organism not stated

The compound results in decreased activity of protein:
- PDE5A (PMID 29298510)

Interactions in context:
- [the compound results in decreased activity of PDE5A protein] which results in decreased degradation of Cyclic GMP (PMID 29298510)

Effects on cell and tissue processes:
- the compound results in increased negative regulation of cytosolic calcium ion concentration, in Penis, Muscle, Smooth, Vascular, Myocytes, Smooth Muscle, Cells, Cultured (PMID 29298510)

Compound: ginsenoside Rh4 (MeSH C101280)
